Pathway figure: Oncogenic mechanisms of HBsAg mutants in hepatocarcinogenesis
Paper: Hepatitis B surface antigen: carcinogenesis mechanisms and clinical implications in hepatocellular carcinoma. Bingyan Hao, et al. Exp Hematol Oncol. 2025;14(NA). PMC11938626, F6
Automatic matches of the figure's words to Homo sapiens gene names (unchecked): SHB, LHB, MYH7, VEGFA, CDK4, CDK2, MTOR, NDUFA13

Caption: Oncogenic mechanisms of HBsAg mutants in hepatocarcinogenesis. Mutated envelope proteins accumulate in the endoplasmic reticulum and regulate cytoplasmic signaling pathways through ER stress-dependent and ER stress-independent signals, thereby causing proliferation, cell cycle progression, genome instability, and inducing the occurrence of HCC. In addition, when deletion mutations occur in the preS1 region, including deletion of the S promoter. It will affect the reduction of downstream 2.1 kb preS2/S RNA production and the relative increase in the 2.4 kb preS1 RNA production, resulting in an increase of HBx and HBeAg as well as an imbalance in the production of three surface proteins, thereby promoting the occurrence of HCC. ER, endoplasmic reticulum
